Reaction: sinapoyl aldehyde:NAD oxidoreductase
KEGG reaction R07441

Equation
Sinapoyl aldehyde + NAD+ + H2O <=> Sinapate + NADH + H+

Compounds
  H2O (C00001, H2O)
  NAD+ (C00003, C21H28N7O14P2)
  NADH (C00004, C21H29N7O14P2)
  H+ (C00080, H)
  Sinapate (C00482, C11H12O5)
  Sinapoyl aldehyde (C05610, C11H12O4)

Substrate-product pairs
  NAD+ / NADH (RC00001)
  Sinapate / Sinapoyl aldehyde (RC00218)

Pathways
  Phenylpropanoid biosynthesis (map00940)
  Biosynthesis of secondary metabolites (map01110)

Enzymes
  coniferyl-aldehyde dehydrogenase (EC 1.2.1.68)

Orthologs
  coniferyl-aldehyde dehydrogenase (REF1, K12355): Arabidopsis ALDH2C4

Comment
  see R07442 (NADP)
